Organism: Homo sapiens

Complexes listed under this subunit:
[this subunit] x2 [PDB; PDB:2jih, PDB:3q2h, PDB:3q2g, PDB:2v4b]

Subunit: ADAMTS1